# serine hydroxymethyltransferase (glyA2, PA2444)

Organism: Pseudomonas aeruginosa PAO1
Location: Cytoplasmic
General function: cellular amino acid metabolic process, glycine metabolic process, lysine catabolic process, L-serine metabolic process, threonine metabolic process, methane metabolic process
Specific function: 3-methyl-2-oxobutanoate dehydrogenase (2-methylpropanoyl-transferring) activity, glycine hydroxymethyltransferase activity, catalytic activity, pyridoxal phosphate binding

## Reactions
L-serine + a tetrahydrofolate <=> glycine + a 5,10-methylene-tetrahydrofolate + H 2O
L-serine + a tetrahydrofolate <=> glycine + a 5,10-methylene-tetrahydrofolate + H2O

## Gene Ontology
Function: 3-methyl-2-oxobutanoate dehydrogenase (2-methylpropanoyl-transferring) activity; glycine hydroxymethyltransferase activity; catalytic activity; pyridoxal phosphate binding
Process: cellular amino acid metabolic process; glycine metabolic process; lysine catabolic process; L-serine metabolic process; threonine metabolic process; methane metabolic process